Pathway: glycerophospholipid metabolism
Organism: Francisella tularensis subsp. tularensis (strain SCHU S4 / Schu 4)

Class: Membrane lipid metabolism

Member: Glycerol-3-phosphate dehydrogenase [NAD(P)+], gene gpsA (FTT_0871), UniProt Q5NGH1, EC 1.1.1.94
  dihydroxyacetone phosphate + NADH + H(+) => sn-glycerol 3-phosphate + NAD(+) [RHEA:11092]
  dihydroxyacetone phosphate + NADPH + H(+) => sn-glycerol 3-phosphate + NADP(+) [RHEA:11096]
  Location: Cytoplasm
  Function: Catalyzes the reduction of the glycolytic intermediate dihydroxyacetone phosphate (DHAP) to sn-glycerol 3-phosphate (G3P), the key precursor for phospholipid synthesis.
  Evidence for the pathway: by sequence model
